Acetyl-CoA biosynthesis in Desulfotalea psychrophila (strain LSv54 / DSM 12343)

Class: Metabolic intermediate biosynthesis

Sub-pathway: acetyl-CoA from acetate
Step 1 of 2: Acetate kinase, gene ackA (DP0559), UniProt Q6AQT5, EC 2.7.2.1
  acetate + ATP = acetyl phosphate + ADP [RHEA:11352]
  Cofactors: Mg(2+), Mn(2+)
  Location: Cytoplasm
  Function: Catalyzes the formation of acetyl phosphate from acetate and ATP. Can also catalyze the reverse reaction.
  Evidence for the pathway: by sequence model
